sharpin (ZFIN:ZDB-GENE-101223-1)
GO-CAM causal activity model. Organism: Danio rerio.

Annotated activities:
- sharpin acts causally upstream of or within embryonic cranial skeleton morphogenesis [mutant phenotype: PMID 20956555]
- sharpin acts causally upstream of or within eye morphogenesis [mutant phenotype: PMID 20956555]
- sharpin acts causally upstream of or within otic vesicle morphogenesis [mutant phenotype: PMID 20956555]